Pathway figure: Induction of IFN-signaling pathways in HCV-infected uPA-SCID mice (A) and patients (B)
Paper: Using high-throughput genomics to study hepatitis C: what determines the outcome of infection?. Kathie-Anne Walters, et al. Antiviral Res. ;81(3):198-208. PMC2683667, F4
Candidate Homo sapiens genes, from OCR of the figure and alias matching: IFNGR1, IFNGR2, JAK1, TYK2, JAK2, STAT2, STAT1, IRF9, F7, IRF7, IRF3

Caption: Induction of IFN-signaling pathways in HCV-infected uPA-SCID mice (A) and patients (B). Pathway Builder (Protein Lounge) and the Pathway feature of Resolver were used to visualize the expression of genes from the IFN signaling pathway. The expression profiles of individual genes are shown in boxes and each bar within the box represents one experiment. Color schemes are as indicated in . The reference for each microarray experiment was a pool of normal, uninfected human liver tissue.
